Left side:
- (5Z,8Z,11Z,14Z,17Z)-eicosapentaenoate [all-cis-5,8,11,14,17-icosapentaenoate]: CHEBI:58562; formula C20H29O2, charge -1; SMILES CC/C=C\C/C=C\C/C=C\C/C=C\C/C=C\CCCC(=O)[O-]
- O2 [dioxygen]: CHEBI:15379; formula O2, charge 0; SMILES O=O
Right side:
- (5Z,7Z,8Z,10E,14Z,17Z)-12-hydroperoxyeicosapentaenoate [12-HPEPE(1−)]: CHEBI:78078; formula C20H29O4, charge -1; SMILES CC/C=C\C/C=C\CC(/C=C/C=C\C/C=C\CCCC(=O)[O-])OO
Reaction SMILES (left to right): CC/C=C\C/C=C\C/C=C\C/C=C\C/C=C\CCCC(=O)[O-].O=O>>CC/C=C\C/C=C\CC(/C=C/C=C\C/C=C\CCCC(=O)[O-])OO
Status: approved, chemically balanced.

Enzymes curated in Swiss-Prot (3 proteins, 3 organisms):
- Homo sapiens (Human): ALOX12B, Arachidonate 12-lipoxygenase, 12R-type (O75342; physiological direction left-to-right; experimental; PMID:9837935)
- Mus musculus (Mouse): Alox12b, Arachidonate 12-lipoxygenase, 12R-type (O70582; physiological direction left-to-right; by similarity)
- Rattus norvegicus (Rat): Alox12b, Arachidonate 12-lipoxygenase, 12R-type (Q2KMM4; physiological direction left-to-right; by similarity)

Literature: PMID:9837935

These participants make up RHEA:41344: (5Z,8Z,11Z,14Z,17Z)-eicosapentaenoate + O2 = (5Z,7Z,8Z,10E,14Z,17Z)-12-hydroperoxyeicosapentaenoate
General form of 1 reaction(s):
- (5Z,8Z,11Z,14Z,17Z)-eicosapentaenoate + O2 = (12S)-hydroperoxy-(5Z,8Z,10E,14Z,17Z)-eicosapentaenoate (RHEA:48704)
